Glycerol degradation via glycerol kinase pathway in Shewanella sp. (strain MR-4)

Class: Polyol metabolism

Sub-pathway: sn-glycerol 3-phosphate from glycerol
Step 1 of 1: Glycerol kinase, gene glpK (Shewmr4_3583), UniProt Q0HE70, EC 2.7.1.30
  glycerol + ATP = sn-glycerol 3-phosphate + ADP + H(+) [RHEA:21644]
  Regulation: Inhibited by fructose 1,6-bisphosphate (FBP).
  Function: Key enzyme in the regulation of glycerol uptake and metabolism. Catalyzes the phosphorylation of glycerol to yield sn-glycerol 3-phosphate.
  Evidence for the pathway: by sequence model
